# epidermal growth factor receptor
Class: catalytic receptor
Family: Type I RTKs: ErbB (epidermal growth factor) receptor family
Genes: human EGFR; mouse Egfr; rat Egfr

Ligands:
- Endogenous: EGF [EGF] (binding, non-selective; pKi 8.9; human; PMID 36505413)
- Endogenous: HB-EGF [HBEGF] (binding, non-selective; pKi 8.4; human; PMID 36505413)
- Endogenous: TGFα [TGFA] (binding, non-selective; pKi 6.8; human; PMID 36505413)
- Endogenous: amphiregulin [AREG] (binding, non-selective; human)
- Endogenous: betacellulin [BTC] (binding, non-selective; pKi 8.4; human; PMID 36505413)
- Endogenous: epigen [EPGN] (binding, non-selective; human)
- Endogenous: epiregulin [EREG] (binding, non-selective; human)
- Approved drug: amivantamab (antibody, binding, selective; pKd 8.9; human; PMID 26260789)
- Approved drug: cetuximab (antibody, binding, selective; pKd 9.4; human)
- Approved drug: izalontamab brengitecan (antibody, binding, selective; pKd 8.5; human)
- Approved drug: necitumumab (antibody, binding, selective; pKd 9.5; human)
- Approved drug: panitumumab (antibody, antagonist, selective; pKd 10.3; human; PMID 14967460)
- Approved drug: SH-1028 (inhibitor, inhibition; pIC50 10.0; human; PMID 33986687)
- Approved drug: SH-1028 (inhibitor, inhibition; pIC50 7.7; human; PMID 33986687)
- Approved drug: SH-1028 (inhibitor, inhibition; pIC50 9.1; human; PMID 33986687)
- Approved drug: acalabrutinib (inhibitor, inhibition; pIC50 6.0; human; PMID 26641137)
- Approved drug: afatinib (inhibitor, inhibition; pKd 9.6; human; PMID 22037378)
- Approved drug: afatinib (inhibitor, inhibition; pIC50 8.0-9.3; human; PMID 20550212, 18408761)
- Approved drug: afatinib (inhibitor, inhibition; pIC50 7.8; human; WT EGFR; PMID 24893891)
- Approved drug: afatinib (inhibitor, inhibition; pIC50 9.2; human; ex19del EGFR; PMID 24893891)
- Approved drug: aumolertinib (inhibitor, inhibition; pIC50 8.7; human)
- Approved drug: befotertinib (inhibitor, inhibition; human)
- Approved drug: brigatinib (inhibitor, inhibition; pIC50 6.9; human; PMID 21502504)
- Approved drug: dacomitinib (inhibitor, inhibition, selective; pIC50 8.2; human; PMID 22621397)
- Approved drug: erlotinib (inhibitor, inhibition; pIC50 8.2; human; ex19del EGFR; PMID 24893891)
- Approved drug: erlotinib (inhibitor, inhibition; pIC50 7.0; human; WT EGFR; PMID 24893891)
- Approved drug: erlotinib (inhibitor, inhibition; pIC50 9.0; human; PMID 14684309)
- Approved drug: erlotinib (inhibitor, inhibition; pKd 9.2; human; PMID 22037378)
- Approved drug: firmonertinib (inhibitor, inhibition; human)
- Approved drug: gefitinib (inhibitor, inhibition; pKd 9.0; human; PMID 22037378)
- Approved drug: gefitinib (inhibitor, inhibition; pKd 9.0; human; PMID 31895569)
- Approved drug: gefitinib (inhibitor, inhibition; pKi 8.3; human; PMID 17416531)
- Approved drug: gefitinib (inhibitor, inhibition; pIC50 8.1; human; ex19del EGFR; PMID 24893891)
- Approved drug: gefitinib (inhibitor, inhibition; pIC50 7.2; human; WT EGFR; PMID 24893891)
- Approved drug: ibrutinib (inhibitor, inhibition; pIC50 8.3; human; PMID 26641137)
- Approved drug: icotinib (inhibitor, inhibition; pIC50 7.3; human; PMID 22959248)
- Approved drug: lapatinib (inhibitor, inhibition; pIC50 8.0; human; PMID 12467226)
- Approved drug: lazertinib (inhibitor, inhibition; pIC50 7.7; human)
- Approved drug: limertinib (inhibitor, inhibition; pIC50 9.3; human; PMID 32404161)
- Approved drug: limertinib (inhibitor, inhibition; pIC50 8.2; human; PMID 32404161)
- Approved drug: mifanertinib (inhibitor, inhibition; pIC50 9.4; human)
- Approved drug: mobocertinib (inhibitor, inhibition; pIC50 7.0; human)
- Approved drug: neratinib (inhibitor, inhibition; pIC50 7.0; human; PMID 15173008)
- Approved drug: olmutinib (inhibitor, inhibition; pIC50 6.0-7.0; human)
- Approved drug: osimertinib (inhibitor, inhibition; pIC50 6.3; human; PMID 27071706)
- Approved drug: osimertinib (inhibitor, inhibition; pIC50 6.3; human; WT EGFR; PMID 24893891)
- Approved drug: osimertinib (inhibitor, inhibition; pIC50 8.2; human; ex19del/T790M EGFR; PMID 24893891)
- Approved drug: pyrotinib (inhibitor, irreversible inhibition; pIC50 7.9; human; PMID 28115222)
- Approved drug: rezivertinib (inhibitor, inhibition; human)
- Approved drug: sunvozertinib (inhibitor, inhibition; pIC50 7.1; human)
- Approved drug: tucatinib (inhibitor, inhibition; pIC50 6.3; human; PMID 32241871)
- Approved drug: vandetanib (inhibitor, inhibition; pIC50 6.5; human; PMID 12499271)
- Approved drug: zongertinib (inhibitor, inhibition; pIC50 6.2; human)
- Approved drug: zorifertinib (inhibitor, inhibition; pIC50 8.1; human; PMID 26313252)
- Approved drug: zorifertinib (inhibitor, inhibition; pIC50 9.5; human; PMID 26313252)
- EAI045 (allosteric modulator, inhibition; human; PMID 27251290)
- EGFR inhibitor 57 (allosteric modulator, inhibition; pIC50 8.7; human; PMID 36178776)
- EGFR inhibitor 57 (allosteric modulator, inhibition; pIC50 7.7; human; PMID 36178776)
- JBJ-09-063 (allosteric modulator, negative; pIC50 10.1; human; PMID 35422503)
- MM-151 (antibody, binding, selective; human; PMID 25911688, 22208982)
- petosemtamab (antibody, binding; pKd 9.7; human; PMID 35469014)
- AEE788 (inhibitor, inhibition; pIC50 8.7; human; PMID 15256466)
- AG 112 (inhibitor, inhibition; pIC50 6.9; human; PMID 2552117)
- AG 490 (inhibitor, inhibition; pIC50 6.4; human; PMID 1676428)
- AG 9 (inhibitor, inhibition; pKi 3.4; human; PMID 2552117)
- AG1478 (inhibitor, inhibition; pIC50 8.2; human; PMID 10090785)
- AZ5104 (inhibitor, inhibition; pIC50 7.5; human; PMID 26968253)
- BI-4020 (inhibitor, inhibition; pIC50 9.2; human; PMID 31689114)
- BI-4142 (inhibitor, inhibition; pIC50 6.6; human; PMID 35883003)
- BMS-599626 (inhibitor, inhibition; pIC50 7.5; human; PMID 19821562)
- BMS-690514 (inhibitor, inhibition; pIC50 8.3; human; PMID 20166197)
- BPIQ-I (inhibitor, inhibition; pIC50 10.6; human; PMID 8632415)
- C34 [Zhu et al., 2023] (inhibitor, inhibition; pIC50 8.3; human)
- C34 [Zhu et al., 2023] (inhibitor, inhibition; pIC50 7.0; human)
- CH7233163 (inhibitor, inhibition; pIC50 9.6; human; PMID 32943545)
- CUDC-101 (inhibitor, inhibition, non-selective; pIC50 8.6; human; PMID 20143778)
- EGFR inhibitor (inhibitor, inhibition; pIC50 7.7; human; PMID 18077363)
- EGFR/ErbB-2 inhibitor (inhibitor, inhibition; pIC50 7.7; human; PMID 11378364)
- EGFR/ErbB-2/ErbB-4 inhibitor (inhibitor, inhibition; pIC50 9.5; human; PMID 16480284)
- EP26 (inhibitor, inhibition; pIC50 7.4; human; PMID 38739112)
- JAK3 inhibitor II (inhibitor, inhibition; pIC50 8.4; human; PMID 18094329)
- JBJ-04-125-02 (inhibitor, inhibition; pIC50 9.6; human; PMID 31092401)
- JND3229 (inhibitor, inhibition; pIC50 8.2; human; PMID 30429956)
- MS154 (inhibitor, inhibition; pKd 8.7; human; PMID 31895569)
- MS39 (inhibitor, inhibition; pKd 8.0; human; PMID 31895569)
- ORIC-114 (inhibitor, irreversible inhibition; human)
- PD 158780 (inhibitor, inhibition; pIC50 7.8; human; PMID 9191958)
- PD 174265 (inhibitor, inhibition; pIC50 9.4; human; PMID 9751783)
- PD166285 (inhibitor, inhibition; pKi 7.1; human; PMID 9400019)
- PF-670462 (inhibitor, inhibition; pIC50 6.8; human; PMID 17502429)
- PKI166 (inhibitor, inhibition; pIC50 8.4; human; PMID 22018877)
- PP1 (inhibitor, inhibition; pIC50 6.6; human; PMID 8557675)
- PP121 (inhibitor, inhibition; pIC50 6.6; human; PMID 18849971)
- STX-241 (inhibitor, inhibition; human)
- TQB3804 (inhibitor, inhibition; pIC50 9.7; human)
- TQB3804 (inhibitor, inhibition; pIC50 9.8; human)
- WZ4002 (inhibitor, inhibition; pKd 7.3; human; PMID 20033049)
- ZM-306416 (inhibitor, inhibition; pIC50 8.0; human; PMID 22573732)
- abivertinib (inhibitor, inhibition; pIC50 8.1; human; PMID 27573423)
- adonertinib (inhibitor, inhibition; pIC50 7.4; human)
- adonertinib (inhibitor, inhibition; pIC50 8.1; human)
- allitinib (inhibitor, inhibition; pIC50 9.3; human; PMID 21789172)
- asandeutertinib (inhibitor, inhibition; pIC50 8.6; human)
- asandeutertinib (inhibitor, inhibition; pIC50 10.9; human)
- asandeutertinib (inhibitor, inhibition; pIC50 10.7; human)
- bizrolertinib (inhibitor, inhibition; pIC50 7.9; human)
- canertinib (inhibitor, inhibition; pKd 9.7; human; PMID 22037378)
- canertinib (inhibitor, inhibition; pIC50 8.8; human; PMID 10753475)
- compound 17b [PMID: 35286086] (inhibitor, inhibition; pIC50 8.6; human; PMID 35286086)
- compound 18j [PMID: 35446588] (inhibitor, inhibition; pIC50 7.6; human; PMID 35446588)
- compound 18j [PMID: 35446588] (inhibitor, inhibition; pIC50 7.8; human; PMID 35446588)
- compound 19a [PMID: 30503936] (inhibitor, inhibition; pIC50 6.3; human; PMID 30503936)
- compound 38 [PMID: 24915291] (inhibitor, inhibition, non-selective; pIC50 8.1; human; PMID 24915291)
- compound 52 [PMID: 36749735] (inhibitor, inhibition; pIC50 7.8; human; PMID 36749735)
- compound 52 [PMID: 36749735] (inhibitor, inhibition; pIC50 7.6; human; PMID 36749735)
- compound 56 [PMID: 8568816] (inhibitor, inhibition; pIC50 11.2; human; PMID 8568816)
- compound 6g [PMID: 30633509] (inhibitor, inhibition; pIC50 7.5; human; PMID 30633509)
- dosimertinib (inhibitor, inhibition; pIC50 6.9; human; PMID 33459024)
- dosimertinib (inhibitor, inhibition; pIC50 8.8; human; PMID 33459024)
- dovitinib (inhibitor, inhibition; pIC50 5.7; human; PMID 15598814)
- emupertinib (inhibitor, inhibition; pIC50 9.2; human)
- emupertinib (inhibitor, inhibition; pIC50 9.5; human)
- emupertinib (inhibitor, inhibition; pIC50 9.0; human)
- emupertinib (inhibitor, inhibition; pIC50 9.3; human)
- example 10 [CN110740999A] (inhibitor, inhibition; pIC50 8.4; human)
- example 10 [CN110740999A] (inhibitor, inhibition; pIC50 9.7; human)
- example 10 [CN110740999A] (inhibitor, inhibition; pIC50 9.1; human)
- example 10 [CN110740999A] (inhibitor, inhibition; pIC50 6.4; human)
- falnidamol (inhibitor, inhibition; pIC50 8.5; human; PMID 15199094)
- gozanertinib (inhibitor, inhibition; pIC50 7.3; human; PMID 31560541)
- kaempferol (inhibitor, inhibition; pIC50 6.1; human; PMID 1479375)
- lavendustin A (inhibitor, inhibition; pIC50 7.9; mouse; PMID 2614420)
- lifirafenib (inhibitor, inhibition; pIC50 7.5; human; PMID 26208524)
- mavelertinib (inhibitor, inhibition; pIC50 6.5; human; PMID 28287730)
- naquotinib (inhibitor, inhibition; human)
- nazartinib (inhibitor, inhibition; pIC50 9.0; human)
- orantinib (inhibitor, inhibition; pIC50 4.0; human; PMID 19110422)
- pelitinib (inhibitor, inhibition; pIC50 7.8-9.2; human; PMID 17416531, 15006373)
- pirotinib (inhibitor, inhibition; pIC50 9.0; human)
- poziotinib (inhibitor, inhibition; pIC50 8.1; human; PMID 21306821)
- pruvonertinib (inhibitor, inhibition; pIC50 8.0; human; PMID 37406381)
- pruvonertinib (inhibitor, inhibition; pIC50 9.4; human; PMID 37406381)
- ralimetinib (inhibitor, inhibition; pIC50 8.0; human; PMID 37827156)
- ralimetinib (inhibitor, inhibition; pIC50 6.7; human; PMID 37827156)
- ralimetinib (inhibitor, inhibition; pIC50 5.2; human; PMID 37827156)
- rociletinib (inhibitor, inhibition; pKi 6.5; human; PMID 24065731)
- sapitinib (inhibitor, inhibition; pIC50 8.4; human; PMID 24900741)
- selatinib (inhibitor, inhibition; pIC50 7.9; human; PMID 24121234)
- silevertinib (inhibitor, inhibition; pIC50 8.0; human)
- silevertinib (inhibitor, inhibition; pIC50 7.3-7.6; human)
- silevertinib (inhibitor, inhibition; pIC50 7.6-8.0; human)
- tarloxotinib (inhibitor, inhibition; human; PMID 26811177)
- tesevatinib (inhibitor, inhibition; pIC50 9.5; human; PMID 17575237)
- tigozertinib (inhibitor, inhibition; pIC50 7.8; human)
- tuxobertinib (inhibitor, inhibition; pIC50 6.3-6.5; human)
- xiliertinib (inhibitor, inhibition, selective; pKi 10.3; human; PMID 28881608)
- zipalertinib (inhibitor, inhibition; pIC50 8.1; human; PMID 29748209)
- zipalertinib (inhibitor, inhibition; pIC50 8.7; human; PMID 29748209)